# Ornithine decarboxylase
Class: enzyme
Family: Decarboxylases
Genes: human ODC1; mouse Odc1; rat Odc1

Ligands:
Approved drug: eflornithine (inhibitor, inhibition, selective; pKd 4.9; human; PMID 12859253)
APA (inhibitor, inhibition, selective; pIC50 7.5; human; PMID 1573631)